One subsystem of iIS312_Amastigote, a genome-scale metabolic model of Trypanosoma cruzi Dm28c: 18 reactions and 1 gene.

- B DASH D DASH glucose c [extracellular space] -> B DASH D DASH glucose c [cytosol]. Glucosetransport(uniport), no gene assigned.
- ATP C10H12N5O13P3 [cytosol] + H2O [cytosol] + L-Proline [extracellular space] -> ADP C10H12N5O10P2 [cytosol] + H+ [cytosol] + Phosphate [cytosol] + L-Proline [cytosol]. L-proline transport via ABC system, no gene assigned. Rhea 29816, 29817; MetaNetX MNXR103210.
- Glycerol [cytosol] <-> Glycerol [extracellular space]. Glycerol transport via channel, no gene assigned. Rhea 29676, 29678; MetaNetX MNXR100343.
- Ammonium [extracellular space] <-> Ammonium [cytosol]. Ammonia reversible transport, no gene assigned. Rhea 28749, 28748; MetaNetX MNXR101950.
- O2 [extracellular space] <-> O2 [cytosol]. O2 transport  diffusion, no gene assigned. MetaNetX MNXR102090.
- H+ [extracellular space] + L-Proline [extracellular space] -> H+ [cytosol] + L-Proline [cytosol]. L proline reversible transport via proton symport, no gene assigned. Rhea 28963, 28964; MetaNetX MNXR103211.
- Glycine [extracellular space] <-> Glycine [cytosol]. Glycinetransport viafacilitatediffusion, no gene assigned.
- Acetate [extracellular space] <-> Acetate [cytosol]. Acetate transporter, no gene assigned. Rhea 27817, 27814; MetaNetX MNXR95431.
- H+ [extracellular space] + L-Threonine [extracellular space] -> H+ [cytosol] + L-Threonine [cytosol]. L threonine reversible transport via proton symport, no gene assigned. Rhea 28886, 28885; MetaNetX MNXR104850.
- A DASH D DASH glucose c [extracellular space] -> A DASH D DASH glucose c [cytosol]. Glucosetransport(uniport), no gene assigned.
- L-Aspartate [extracellular space] + H+ [extracellular space] -> L-Aspartate [cytosol] + H+ [cytosol]. L aspartate reversible transport via proton symport, no gene assigned. MetaNetX MNXR96106.
- CO2 [extracellular space] <-> CO2 [cytosol]. CO2 transporter via diffusion, no gene assigned. MetaNetX MNXR96810.
- L-Alanine [extracellular space] <-> L-Alanine [cytosol]. Transport of Alanine via Pat4, no gene assigned.
- L-Glutamate [extracellular space] + H+ [extracellular space] -> L-Glutamate [cytosol] + H+ [cytosol]. L glutamate transport via proton symport  reversible, no gene assigned. MetaNetX MNXR100300.
- H2O [extracellular space] <-> H2O [cytosol]. H2O transport via diffusion, no gene assigned. Rhea 29668, 29669; MetaNetX MNXR98641.
- ATP C10H12N5O13P3 [cytosol] + H2O [cytosol] -> ADP C10H12N5O10P2 [cytosol] + H+ [extracellular space] + Phosphate [cytosol]. ATPase  cytosolic (EC 3.6.1.5, 3.6.3.34, 3.6.3.20, 3.6.3.53, 3.6.3.8, 3.6.3.32, 3.6.4.12, 3.6.3.48, 3.6.3.40, 3.6.3.9, 3.6.3.23, 3.6.3.22, 3.6.3.54, 3.6.3.1, 3.6.1.8, 3.6.3.29, 3.6.3.17, 3.6.3.50, 3.6.3.39, 3.6.3.19, 3.6.3.4, 3.6.3.35, 3.6.3.16, 3.6.4.4, 3.6.3.37, 3.6.4.8, 3.6.3.31, 3.6.3.6, 3.6.4.5, 3.6.3.52, 3.6.3.2, 3.6.3.14, 3.6.3.51, 3.6.3.25, 3.6.3.38, 3.6.3.33, 3.6.3.43, 3.6.4.10, 3.6.4.13, 3.6.3.3, 3.6.3.10, 3.6.3.24, 3.6.3.44, 3.6.3.15, 3.6.3.5, 3.6.1.3, 3.6.1.15, 3.6.4.2, 3.6.4.3, 3.6.3.42, 3.6.3.11, 3.6.3.28, 3.6.3.30, 3.6.4.1, 3.6.4.11, 3.6.3.47, 3.6.4.6, 3.6.3.36, 3.6.3.21, 3.6.3.12, 3.6.3.18, 3.6.3.26, 3.6.3.27, 3.6.3.7, 3.6.4.9, 3.6.4.7, 3.6.3.46, 3.6.3.41, 3.6.3.49), encoded by TCDM_05654. Rhea 13066, 13065; KEGG R00086; MetaNetX MNXR96131.
- H+ [extracellular space] + Phosphate [extracellular space] <-> H+ [cytosol] + Phosphate [cytosol]. Phosphate reversible transport via symport, no gene assigned. Rhea 29939, 29941; MetaNetX MNXR102872.
- H+ [extracellular space] + Succinate [extracellular space] <-> H+ [cytosol] + Succinate [cytosol]. Succinate transport via proton symport, no gene assigned. MetaNetX MNXR104622.

Subsystem: Transport, Extracellular